Reaction: a [histone H3]-L-lysine-4 + 3 formaldehyde + 3 CO2 + 3 succinate = a [histone H3] N6,N6,N6-trimethyl-L-lysine-4 + 3 2-oxoglutarate + 3 O2
Mass and charge balanced.

The same reaction in each source database:
- MetaCyc: a [histone H3] N6,N6,N6-trimethyl-L-lysine-4 + 3 2-oxoglutarate + 3 dioxygen => a [histone H3]-L-lysine-4 + 3 succinate + 3 formaldehyde + 3 CO2

Names: [histone H3]-trimethyl-L-lysine(4) demethylase
EC numbers: 1.14.11.67 ([histone H3]-trimethyl-L-lysine(4) demethylase)
Source identifiers: MetaCyc RXN-20594
MetaNetX MNXR164940
